Automatic matches of the figure's words to Homo sapiens gene names (unchecked): TGFBR1, IL1B, TLR4, MYD88, SMAD2, XIAP, TRAF2, TRAF6, STAT3, NFAT5, MKKS, BCR, EGFR, CXCL1, CXCL2, CD68, CCL1, CCL8, CDH1

Caption: A simplified schema of the NF-κB signaling pathway in the peritoneal mesothelium affected by fibrosis and adhesion formation. Footnotes: α-SMA—α-smooth muscle actin; a—acetyled; AMPK—adenosine monophosphate-activated protein kinase; AP-1—activator protein 1; BCR—B-cell receptor; CD68—cluster of differentiation 68 expressed by cells in the monocyte/macrophage lineage; CCL—chemokine (C-C motif) ligand; CXCL—chemokine (C-X-C motif) ligand; EGF—epidermal growth factor; EGFR—epidermal growth factor receptor; F4/80—surface protein of mouse macrophage; HASs—hyaluronan synthases; IκBα—inhibitor kappa B α; IL—interleukin; IL1R—interleukin-1 receptor; IKK—IκB kinase; JNK—c-Jun N-terminal kinase; LPS—lipopolysaccharide; MAPK—mitogen-activated protein kinase; MCP-1—monocyte chemoattractant protein 1; MAKK—mitogen-activated protein kinase kinase; MMT—mesothelial-to-mesenchymal transition; MyD88—myeloid differentiation primary response 88; NF-κB—nuclear factor kappa B (subunit p50; subunit p65 (Rel A)); NFAT5—nuclear factor of activated T cells 5; p-—phosphorylated; p38—p38 mitogen-activated protein kinase; PAI-1—plasminogen activator inhibitor type 1; PKC—protein kinase C; pro-—inactive precursor; ROS—reactive oxidative species; STAT3—signal transducer and activator of transcription 3; TAK1—TGF-β-activated kinase 1; TCR—T-cell receptor; TGF-β1—transforming growth factor-β1; TGF-βR1—transforming growth factor β receptor 1; TLR4—Toll-like receptor 4; TNF-α—tumor necrosis factor-α; TNFR—tumor necrosis factor receptor; u-—ubiquitinated; VEGF—vascular endothelial growth factor
Paper: The Role of NF-κB in Peritoneal Fibrosis and Adhesion in Humans and Animals: A Systematic Review. Tomasz Jasiński, et al. Int J Mol Sci. 2026 Mar;27(5). PMC12984160, F3
Pathway figure: Simplified schema of the NFKB signaling pathway in the peritoneal mesothelium affected by fibrosis and adhesion formation
